L-tryptophan biosynthesis in Pseudomonas aeruginosa (strain LESB58)

Class: Amino-acid biosynthesis

Sub-pathway: L-tryptophan from chorismate
Step 2 of 5: Anthranilate phosphoribosyltransferase, gene trpD (PLES_06291), UniProt B7V608, EC 2.4.2.18
  N-(5-phospho-beta-D-ribosyl)anthranilate + diphosphate = 5-phospho-alpha-D-ribose 1-diphosphate + anthranilate [RHEA:11768]
  Cofactors: Mg(2+)
  Function: Catalyzes the transfer of the phosphoribosyl group of 5-phosphorylribose-1-pyrophosphate (PRPP) to anthranilate to yield N-(5'-phosphoribosyl)-anthranilate (PRA).
  Evidence for the pathway: by sequence model
Step 3 of 5: N-(5'-phosphoribosyl)anthranilate isomerase, gene trpF (PLES_19461), UniProt B7VBQ7, EC 5.3.1.24
  N-(5-phospho-beta-D-ribosyl)anthranilate = 1-(2-carboxyphenylamino)-1-deoxy-D-ribulose 5-phosphate [RHEA:21540]
  Evidence for the pathway: by sequence model
Step 4 of 5: Indole-3-glycerol phosphate synthase, gene trpC (PLES_06301), UniProt B7V609, EC 4.1.1.48
  1-(2-carboxyphenylamino)-1-deoxy-D-ribulose 5-phosphate + H(+) = (1S,2R)-1-C-(indol-3-yl)glycerol 3-phosphate + CO2 + H2O [RHEA:23476]
  Evidence for the pathway: by sequence model
Step 5 of 5: Tryptophan synthase alpha chain, gene trpA (PLES_00341), UniProt B7V0S0, EC 4.2.1.20
  (1S,2R)-1-C-(indol-3-yl)glycerol 3-phosphate + L-serine = D-glyceraldehyde 3-phosphate + L-tryptophan + H2O [RHEA:10532]
  Evidence for the pathway: by sequence model
